Pathway figure: The schematic image of HBx/AKT/FOXO1 signaling pathway and AA metabolism induced inflammation
Paper: HBx-K130M/V131I promotes liver cancer in transgenic mice via AKT/FOXO1 signaling pathway and arachidonic acid metabolism. Amy P Chiu, et al. Mol Cancer Res. 2019 Jul;17(7):1582-1593. PMC6610579, F5
Text mining of the figure suggests these Homo sapiens genes: ALOX12, CTNNB1, LTB, LTA4H

Caption: HBx-B Mut promoted tumor progression via phosphorylation of AKT in PI3K/AKT signaling pathway and reduced FOXO1 production. HBx-B Mut gene induced inflammation via AA metabolism by up-regulating Ptges and down-regulating gene coded for LTB4 20-monooxygenase, resulting in accumulation of pro-inflammatory factors, such as prostaglandins (PGs) and LTB4 around in infected cells ().
